purine-nucleoside phosphorylase
Rhea reaction RHEA:27646

Enzyme classification: EC 2.4.2.1, purine-nucleoside phosphorylase
Equation: inosine + phosphate = alpha-D-ribose 1-phosphate + hypoxanthine
Participants:
- inosine: CHEBI:17596; formula C10H12N4O5, charge 0; SMILES OC[C@H]1O[C@@H](n2cnc3c(O)ncnc32)[C@H](O)[C@@H]1O
- phosphate [hydrogenphosphate]: CHEBI:43474; formula HO4P, charge -2; SMILES O=P([O-])([O-])O
- alpha-D-ribose 1-phosphate [α-D-ribose 1-phosphate(2−)]: CHEBI:57720; formula C5H9O8P, charge -2; SMILES O=P([O-])([O-])O[C@H]1O[C@H](CO)[C@@H](O)[C@H]1O
- hypoxanthine: CHEBI:17368; formula C5H4N4O, charge 0; SMILES O=c1[nH]cnc2nc[nH]c12
Reaction SMILES (left to right): OC[C@H]1O[C@@H](N2C=NC3=C(O)N=CN=C32)[C@H](O)[C@@H]1O.O=P([O-])([O-])O>>O=P([O-])([O-])O[C@H]1O[C@H](CO)[C@@H](O)[C@H]1O.O=C1NC=NC2=C1N/C=N\2
Status: approved, chemically balanced.
Gene Ontology function: GO:0004731 purine-nucleoside phosphorylase activity
Cross-references: EcoCyc INOPHOSPHOR-RXN; MetaCyc INOPHOSPHOR-RXN; KEGG R01863
Specific form of: a purine D-ribonucleoside + phosphate = a purine nucleobase + alpha-D-ribose 1-phosphate (RHEA:19805)

Enzymes curated in Swiss-Prot (204 proteins, 197 organisms):
- Anopheles gambiae (African malaria mosquito): pnp, Purine nucleoside phosphorylase (A4Q998; experimental; PMID:17918964)
- Bacillus subtilis (strain 168): pgeF, Peptidoglycan editing factor PgeF (O31726; experimental; PMID:40632566)
- Escherichia coli (strain K12): deoD, Purine nucleoside phosphorylase DeoD-type (P0ABP8; physiological direction left-to-right and right-to-left; experimental; PMID:21672603, PMID:235429, PMID:11786017); ppnP, Pyrimidine/purine nucleoside phosphorylase (P0C037; experimental; PMID:27941785); pgeF, Peptidoglycan editing factor PgeF (P33644; experimental; PMID:31978345)
- Geobacillus stearothermophilus (strain DSM 13240 / CIP 106956 / 10): pgeF, Peptidoglycan editing factor PgeF (P84138; experimental; PMID:31978345, PMID:40632566)
- Halorubrum lacusprofundi (strain ATCC 49239 / DSM 5036 / JCM 8891 / ACAM 34): Hlac_2318, Guanosine phosphorylase (B9LS20; experimental; PMID:36434094)
- Homo sapiens (Human): PNP, Purine nucleoside phosphorylase (P00491; experimental; PMID:23438750, PMID:9305964); LACC1, Purine nucleoside phosphorylase LACC1 (Q8IV20; physiological direction left-to-right; experimental; PMID:31978345)
- Plasmodium falciparum: PNP, Purine nucleoside phosphorylase (Q8T9Z7; experimental; PMID:11707439, PMID:30602534)
- Plasmodium falciparum (isolate 3D7): PNP, Purine nucleoside phosphorylase (Q8I3X4; experimental; PMID:14982926, PMID:16131758, PMID:18957439, PMID:19575810, PMID:24416224, PMID:29440412)
- Plasmodium vivax (strain Salvador I): PNP, Purine nucleoside phosphorylase (A5K9M4; experimental; PMID:19575810)
- Pyrococcus furiosus (strain ATCC 43587 / DSM 3638 / JCM 8422 / Vc1): PF0853, 6-oxopurine nucleoside phosphorylase (Q8U2I1; experimental; PMID:17419725, PMID:21683167)
- Salmonella typhimurium (strain LT2 / SGSC1412 / ATCC 700720): deoD, Purine nucleoside phosphorylase DeoD-type (Q8ZJV7; physiological direction left-to-right and right-to-left; experimental; PMID:235429); ppnP, Pyrimidine/purine nucleoside phosphorylase (Q8ZRE7; by sequence model)
- Acidovorax ebreus (strain TPSY) (Diaphorobacter sp. (strain TPSY)): ppnP, Pyrimidine/purine nucleoside phosphorylase (B9MBJ1; by sequence model)
- Acidovorax sp. (strain JS42): ppnP, Pyrimidine/purine nucleoside phosphorylase (A1W9F8; by sequence model)
- Acinetobacter baumannii (strain AB307-0294): ppnP, Pyrimidine/purine nucleoside phosphorylase (B7H1G4; by sequence model)
- Acinetobacter baumannii (strain ACICU): ppnP, Pyrimidine/purine nucleoside phosphorylase (B2I2L6; by sequence model)
- Acinetobacter baumannii (strain ATCC 17978 / DSM 105126 / CIP 53.77 / LMG 1025 / NCDC KC755 / 5377): ppnP, Pyrimidine/purine nucleoside phosphorylase (A3M1J3; by sequence model)
- Acinetobacter baumannii (strain AYE): ppnP, Pyrimidine/purine nucleoside phosphorylase (B0VE72; by sequence model)
- Acinetobacter baumannii (strain SDF): ppnP, Pyrimidine/purine nucleoside phosphorylase (B0VLV6; by sequence model)
- Acinetobacter baylyi (strain ATCC 33305 / BD413 / ADP1): ppnP, Pyrimidine/purine nucleoside phosphorylase (Q6FF51; by sequence model)
- Aeromonas hydrophila subsp. hydrophila (strain ATCC 7966 / DSM 30187 / BCRC 13018 / CCUG 14551 / JCM 1027 / KCTC 2358 / NCIMB 9240 / NCTC 8049): ppnP, Pyrimidine/purine nucleoside phosphorylase (A0KK62; by sequence model)
- Aeromonas salmonicida (strain A449): ppnP, Pyrimidine/purine nucleoside phosphorylase (A4SMV5; by sequence model)
- Albidiferax ferrireducens (strain ATCC BAA-621 / DSM 15236 / T118) (Rhodoferax ferrireducens): ppnP, Pyrimidine/purine nucleoside phosphorylase (Q21UZ9; by sequence model)
- Alcanivorax borkumensis (strain ATCC 700651 / DSM 11573 / NCIMB 13689 / SK2): ppnP, Pyrimidine/purine nucleoside phosphorylase (Q0VL74; by sequence model)
- Aliivibrio fischeri (strain ATCC 700601 / ES114) (Vibrio fischeri): ppnP, Pyrimidine/purine nucleoside phosphorylase (Q5E022; by sequence model)
- Aliivibrio fischeri (strain MJ11) (Vibrio fischeri): ppnP, Pyrimidine/purine nucleoside phosphorylase (B5ETU8; by sequence model)
- Aliivibrio salmonicida (strain LFI1238) (Vibrio salmonicida (strain LFI1238)): ppnP, Pyrimidine/purine nucleoside phosphorylase (B6ERS6; by sequence model)
- Anaeromyxobacter sp. (strain Fw109-5): ppnP, Pyrimidine/purine nucleoside phosphorylase (A7HG34; by sequence model)
- Aromatoleum aromaticum (strain DSM 19018 / LMG 30748 / EbN1) (Azoarcus sp. (strain EbN1)): ppnP, Pyrimidine/purine nucleoside phosphorylase (Q5P0Z5; by sequence model)
- Azoarcus olearius: ppnP, Pyrimidine/purine nucleoside phosphorylase (A1K7J6; by sequence model)
- Azotobacter vinelandii (strain DJ / ATCC BAA-1303): ppnP, Pyrimidine/purine nucleoside phosphorylase (C1DM65; by sequence model)
- Bos taurus (Bovine): PNP, Purine nucleoside phosphorylase (P55859; by similarity)
- Burkholderia ambifaria (strain ATCC BAA-244 / DSM 16087 / CCUG 44356 / LMG 19182 / AMMD) (Burkholderia cepacia (strain AMMD)): ppnP, Pyrimidine/purine nucleoside phosphorylase (Q0B8K0; by sequence model)
- Burkholderia ambifaria (strain MC40-6): ppnP, Pyrimidine/purine nucleoside phosphorylase (B1YX25; by sequence model)
- Burkholderia cenocepacia (strain ATCC BAA-245 / DSM 16553 / LMG 16656 / NCTC 13227 / J2315 / CF5610) (Burkholderia cepacia (strain J2315)): ppnP, Pyrimidine/purine nucleoside phosphorylase (B4ELA5; by sequence model)
- Burkholderia cenocepacia (strain HI2424): ppnP, Pyrimidine/purine nucleoside phosphorylase (A0B0V3; by sequence model)
- Burkholderia lata (strain ATCC 17760 / DSM 23089 / LMG 22485 / NCIMB 9086 / R18194 / 383): ppnP, Pyrimidine/purine nucleoside phosphorylase (Q397E7; by sequence model)
- Burkholderia multivorans (strain ATCC 17616 / 249): ppnP, Pyrimidine/purine nucleoside phosphorylase (A9AR64; by sequence model)
- Burkholderia orbicola (strain AU 1054): ppnP, Pyrimidine/purine nucleoside phosphorylase (Q1BNU0; by sequence model)
- Burkholderia orbicola (strain MC0-3): ppnP, Pyrimidine/purine nucleoside phosphorylase (B1K3J6; by sequence model)
- Burkholderia vietnamiensis (strain G4 / LMG 22486) (Burkholderia cepacia (strain R1808)): ppnP, Pyrimidine/purine nucleoside phosphorylase (A4JP25; by sequence model)
- Cellvibrio japonicus (strain Ueda107) (Pseudomonas fluorescens subsp. cellulosa): ppnP, Pyrimidine/purine nucleoside phosphorylase (B3PHG9; by sequence model)
- Chlorobium chlorochromatii (strain CaD3): ppnP, Pyrimidine/purine nucleoside phosphorylase (Q3ATW8; by sequence model)
- Citrifermentans bemidjiense (strain ATCC BAA-1014 / DSM 16622 / JCM 12645 / Bem) (Geobacter bemidjiensis): ppnP, Pyrimidine/purine nucleoside phosphorylase (B5E8R2; by sequence model)
- Citrobacter koseri (strain ATCC BAA-895 / CDC 4225-83 / SGSC4696): ppnP, Pyrimidine/purine nucleoside phosphorylase (A8AK73; by sequence model)
- Clostridioides difficile (strain 630) (Peptoclostridium difficile): ppnP, Pyrimidine/purine nucleoside phosphorylase (Q186L5; by sequence model)
- Clostridium beijerinckii (strain ATCC 51743 / NCIMB 8052) (Clostridium acetobutylicum): ppnP, Pyrimidine/purine nucleoside phosphorylase (A6LUD4; by sequence model)
- Colwellia psychrerythraea (strain 34H / ATCC BAA-681) (Vibrio psychroerythus): ppnP, Pyrimidine/purine nucleoside phosphorylase (Q47UP5; by sequence model)
- Cronobacter sakazakii (strain ATCC BAA-894) (Enterobacter sakazakii): ppnP, Pyrimidine/purine nucleoside phosphorylase (A7MLW9; by sequence model)
- Cupriavidus metallidurans (strain ATCC 43123 / DSM 2839 / NBRC 102507 / CH34) (Ralstonia metallidurans): ppnP, Pyrimidine/purine nucleoside phosphorylase (Q1LJA2; by sequence model)
- Cupriavidus necator (strain ATCC 17699 / DSM 428 / KCTC 22496 / NCIMB 10442 / H16 / Stanier 337) (Ralstonia eutropha): ppnP, Pyrimidine/purine nucleoside phosphorylase (Q0K784; by sequence model)
- Cupriavidus pinatubonensis (strain JMP 134 / LMG 1197) (Cupriavidus necator (strain JMP 134)): ppnP, Pyrimidine/purine nucleoside phosphorylase (Q46XL0; by sequence model)
- Cupriavidus taiwanensis (strain DSM 17343 / BCRC 17206 / CCUG 44338 / CIP 107171 / LMG 19424 / R1) (Ralstonia taiwanensis (strain LMG 19424)): ppnP, Pyrimidine/purine nucleoside phosphorylase (B3R6D5; by sequence model)
- Dechloromonas aromatica (strain RCB): ppnP, Pyrimidine/purine nucleoside phosphorylase (Q47BM2; by sequence model)
- Delftia acidovorans (strain DSM 14801 / SPH-1): ppnP, Pyrimidine/purine nucleoside phosphorylase (A9BM59; by sequence model)
- Ectopseudomonas mendocina (strain ymp) (Pseudomonas mendocina): ppnP, Pyrimidine/purine nucleoside phosphorylase (A4XVA3; by sequence model)
- Edwardsiella ictaluri (strain 93-146): ppnP, Pyrimidine/purine nucleoside phosphorylase (C5BHN8; by sequence model)
- Enterobacter sp. (strain 638): ppnP, Pyrimidine/purine nucleoside phosphorylase (A4W766; by sequence model)
- Erwinia tasmaniensis (strain DSM 17950 / CFBP 7177 / CIP 109463 / NCPPB 4357 / Et1/99): ppnP, Pyrimidine/purine nucleoside phosphorylase (B2VIS3; by sequence model)
- Escherichia coli (strain 55989 / EAEC): ppnP, Pyrimidine/purine nucleoside phosphorylase (B7L546; by sequence model)
- Escherichia coli (strain ATCC 8739 / DSM 1576 / NBRC 3972 / NCIMB 8545 / WDCM 00012 / Crooks): ppnP, Pyrimidine/purine nucleoside phosphorylase (B1J057; by sequence model)
- Escherichia coli (strain K12 / DH10B): ppnP, Pyrimidine/purine nucleoside phosphorylase (B1XEY0; by sequence model)
- Escherichia coli (strain K12 / MC4100 / BW2952): ppnP, Pyrimidine/purine nucleoside phosphorylase (C4ZTF0; by sequence model)
- Escherichia coli (strain SE11): ppnP, Pyrimidine/purine nucleoside phosphorylase (B6HZJ1; by sequence model)
- Escherichia coli (strain SMS-3-5 / SECEC): ppnP, Pyrimidine/purine nucleoside phosphorylase (B1LIS5; by sequence model)
- Escherichia coli (strain UTI89 / UPEC): ppnP, Pyrimidine/purine nucleoside phosphorylase (Q1RFF2; by sequence model)
- Escherichia coli O127:H6 (strain E2348/69 / EPEC): ppnP, Pyrimidine/purine nucleoside phosphorylase (B7UJL5; by sequence model)
- Escherichia coli O139:H28 (strain E24377A / ETEC): ppnP, Pyrimidine/purine nucleoside phosphorylase (A7ZIE0; by sequence model)
- Escherichia coli O157:H7: ppnP, Pyrimidine/purine nucleoside phosphorylase (P0C039; by sequence model)
- Escherichia coli O157:H7 (strain EC4115 / EHEC): ppnP, Pyrimidine/purine nucleoside phosphorylase (B5Z2U3; by sequence model)
- Escherichia coli O17:K52:H18 (strain UMN026 / ExPEC): ppnP, Pyrimidine/purine nucleoside phosphorylase (B7N8U3; by sequence model)
- Escherichia coli O1:K1 / APEC: ppnP, Pyrimidine/purine nucleoside phosphorylase (A1A863; by sequence model)
- Escherichia coli O45:K1 (strain S88 / ExPEC): ppnP, Pyrimidine/purine nucleoside phosphorylase (B7MD50; by sequence model)
- Escherichia coli O6:H1 (strain CFT073 / ATCC 700928 / UPEC): ppnP, Pyrimidine/purine nucleoside phosphorylase (P0C038; by sequence model)
- Escherichia coli O6:K15:H31 (strain 536 / UPEC): ppnP, Pyrimidine/purine nucleoside phosphorylase (Q0TKP9; by sequence model)
- Escherichia coli O7:K1 (strain IAI39 / ExPEC): ppnP, Pyrimidine/purine nucleoside phosphorylase (B7NJB1; by sequence model)
- Escherichia coli O8 (strain IAI1): ppnP, Pyrimidine/purine nucleoside phosphorylase (B7M3N0; by sequence model)
- Escherichia coli O81 (strain ED1a): ppnP, Pyrimidine/purine nucleoside phosphorylase (B7MPF2; by sequence model)
- Escherichia fergusonii (strain ATCC 35469 / DSM 13698 / CCUG 18766 / IAM 14443 / JCM 21226 / LMG 7866 / NBRC 102419 / NCTC 12128 / CDC 0568-73): ppnP, Pyrimidine/purine nucleoside phosphorylase (B7LMJ4; by sequence model)
- Geobacter metallireducens (strain ATCC 53774 / DSM 7210 / GS-15): ppnP, Pyrimidine/purine nucleoside phosphorylase (Q39UR5; by sequence model)
- Geobacter sp. (strain M21): ppnP, Pyrimidine/purine nucleoside phosphorylase (C6E375; by sequence model)
- Geobacter sulfurreducens (strain ATCC 51573 / DSM 12127 / PCA): ppnP, Pyrimidine/purine nucleoside phosphorylase (Q74DI8; by sequence model)
- Geotalea daltonii (strain DSM 22248 / JCM 15807 / FRC-32) (Geobacter daltonii): ppnP, Pyrimidine/purine nucleoside phosphorylase (B9M2Y9; by sequence model)
- Geotalea uraniireducens (strain Rf4) (Geobacter uraniireducens): ppnP, Pyrimidine/purine nucleoside phosphorylase (A5G3P2; by sequence model)
- Hahella chejuensis (strain KCTC 2396): ppnP, Pyrimidine/purine nucleoside phosphorylase (Q2SC73; by sequence model)
- Herminiimonas arsenicoxydans: ppnP, Pyrimidine/purine nucleoside phosphorylase (A4G3H0; by sequence model)
- Hydrogenovibrio crunogenus (strain DSM 25203 / XCL-2) (Thiomicrospira crunogena): ppnP, Pyrimidine/purine nucleoside phosphorylase (Q31FE7; by sequence model)
- Janthinobacterium sp. (strain Marseille) (Minibacterium massiliensis): ppnP, Pyrimidine/purine nucleoside phosphorylase (A6SW89; by sequence model)
- Klebsiella pneumoniae subsp. pneumoniae (strain ATCC 700721 / MGH 78578): ppnP, Pyrimidine/purine nucleoside phosphorylase (A6T5B6; by sequence model)
- Klebsiella variicola (strain 342) (Klebsiella pneumoniae): ppnP, Pyrimidine/purine nucleoside phosphorylase (B5Y110; by sequence model)
- Laribacter hongkongensis (strain HLHK9): ppnP, Pyrimidine/purine nucleoside phosphorylase (C1D7Z6; by sequence model)
- Leptospira borgpetersenii serovar Hardjo-bovis (strain JB197): ppnP, Pyrimidine/purine nucleoside phosphorylase (Q04PM6; by sequence model)
- Leptospira borgpetersenii serovar Hardjo-bovis (strain L550): ppnP, Pyrimidine/purine nucleoside phosphorylase (Q055P9; by sequence model)
- Leptospira interrogans serogroup Icterohaemorrhagiae serovar Lai (strain 56601): ppnP, Pyrimidine/purine nucleoside phosphorylase (Q8F7H3; by sequence model)
- Leptospira interrogans serogroup Icterohaemorrhagiae serovar copenhageni (strain Fiocruz L1-130): ppnP, Pyrimidine/purine nucleoside phosphorylase (Q72NZ6; by sequence model)
- Leptothrix cholodnii (strain ATCC 51168 / LMG 8142 / SP-6) (Leptothrix discophora (strain SP-6)): ppnP, Pyrimidine/purine nucleoside phosphorylase (B1Y2G9; by sequence model)
- Magnetococcus marinus (strain ATCC BAA-1437 / JCM 17883 / MC-1): ppnP, Pyrimidine/purine nucleoside phosphorylase (A0LAN9; by sequence model)
- Marinobacter nauticus (strain ATCC 700491 / DSM 11845 / VT8) (Marinobacter aquaeolei): ppnP, Pyrimidine/purine nucleoside phosphorylase (A1U4L8; by sequence model)
- Methylobacillus flagellatus (strain ATCC 51484 / DSM 6875 / VKM B-1610 / KT): ppnP, Pyrimidine/purine nucleoside phosphorylase (Q1H0L2; by sequence model)
- Methylococcus capsulatus (strain ATCC 33009 / NCIMB 11132 / Bath): ppnP, Pyrimidine/purine nucleoside phosphorylase (Q609M6; by sequence model)
- Mus musculus (Mouse): Pnp, Purine nucleoside phosphorylase (P23492; curator inference; PMID:10859343, PMID:22521465); Lacc1, Purine nucleoside phosphorylase LACC1 (Q8BZT9; physiological direction left-to-right; by similarity)
- Nocardia farcinica (strain IFM 10152): ppnP, Pyrimidine/purine nucleoside phosphorylase (Q5YZH4; by sequence model)
- Paraburkholderia phytofirmans (strain DSM 17436 / LMG 22146 / PsJN) (Burkholderia phytofirmans): ppnP, Pyrimidine/purine nucleoside phosphorylase (B2T9B1; by sequence model)
- Paraburkholderia xenovorans (strain LB400): ppnP, Pyrimidine/purine nucleoside phosphorylase (Q13FB9; by sequence model)
- Paracidovorax citrulli (strain AAC00-1) (Acidovorax citrulli): ppnP, Pyrimidine/purine nucleoside phosphorylase (A1TNA3; by sequence model)
- Pectobacterium atrosepticum (strain SCRI 1043 / ATCC BAA-672) (Erwinia carotovora subsp. atroseptica): ppnP, Pyrimidine/purine nucleoside phosphorylase (Q6D871; by sequence model)
- Pectobacterium carotovorum subsp. carotovorum (strain PC1): ppnP, Pyrimidine/purine nucleoside phosphorylase (C6DB05; by sequence model)
- Pelobacter propionicus (strain DSM 2379 / NBRC 103807 / OttBd1): ppnP, Pyrimidine/purine nucleoside phosphorylase (A1AUE4; by sequence model)
- Photobacterium profundum (strain SS9): ppnP, Pyrimidine/purine nucleoside phosphorylase (Q6LLX8; by sequence model)
- Polaromonas naphthalenivorans (strain CJ2): ppnP, Pyrimidine/purine nucleoside phosphorylase (A1VL72; by sequence model)
- Polaromonas sp. (strain JS666 / ATCC BAA-500): ppnP, Pyrimidine/purine nucleoside phosphorylase (Q12D54; by sequence model)
- Pseudoalteromonas atlantica (strain T6c / ATCC BAA-1087): ppnP, Pyrimidine/purine nucleoside phosphorylase (Q15VL9; by sequence model)
- Pseudoalteromonas translucida (strain TAC 125): ppnP, Pyrimidine/purine nucleoside phosphorylase (Q3IDP9; by sequence model)
- Pseudomonas aeruginosa (strain ATCC 15692 / DSM 22644 / CIP 104116 / JCM 14847 / LMG 12228 / 1C / PRS 101 / PAO1): ppnP, Pyrimidine/purine nucleoside phosphorylase (Q9I3E3; by sequence model)
- Pseudomonas aeruginosa (strain LESB58): ppnP, Pyrimidine/purine nucleoside phosphorylase (B7UVE8; by sequence model)
- Pseudomonas aeruginosa (strain UCBPP-PA14): ppnP, Pyrimidine/purine nucleoside phosphorylase (Q02K58; by sequence model)
- Pseudomonas entomophila (strain DSM 28517 / CCUG 61470 / CECT 7985 / L48): ppnP, Pyrimidine/purine nucleoside phosphorylase (Q1ICG2; by sequence model)
- Pseudomonas fluorescens (strain ATCC BAA-477 / NRRL B-23932 / Pf-5): ppnP, Pyrimidine/purine nucleoside phosphorylase (Q4K8Z0; by sequence model)
- Pseudomonas fluorescens (strain Pf0-1): ppnP, Pyrimidine/purine nucleoside phosphorylase (Q3K965; by sequence model)
- Pseudomonas fluorescens (strain SBW25): ppnP, Pyrimidine/purine nucleoside phosphorylase (C3K0G3; by sequence model)
- Pseudomonas paraeruginosa (strain DSM 24068 / PA7) (Pseudomonas aeruginosa (strain PA7)): ppnP, Pyrimidine/purine nucleoside phosphorylase (A6V7S3; by sequence model)
- Pseudomonas putida (strain ATCC 47054 / DSM 6125 / CFBP 8728 / NCIMB 11950 / KT2440): ppnP, Pyrimidine/purine nucleoside phosphorylase (Q88F51; by sequence model)
- Pseudomonas putida (strain ATCC 700007 / DSM 6899 / JCM 31910 / BCRC 17059 / LMG 24140 / F1): ppnP, Pyrimidine/purine nucleoside phosphorylase (A5W0W6; by sequence model)
- Pseudomonas putida (strain GB-1): ppnP, Pyrimidine/purine nucleoside phosphorylase (B0KPU9; by sequence model)
- Pseudomonas putida (strain W619): ppnP, Pyrimidine/purine nucleoside phosphorylase (B1JBX3; by sequence model)
- Pseudomonas savastanoi pv. phaseolicola (strain 1448A / Race 6) (Pseudomonas syringae pv. phaseolicola (strain 1448A / Race 6)): ppnP, Pyrimidine/purine nucleoside phosphorylase (Q48KQ0; by sequence model)
- Pseudomonas syringae pv. syringae (strain B728a): ppnP, Pyrimidine/purine nucleoside phosphorylase (Q4ZVE4; by sequence model)
- Pseudomonas syringae pv. tomato (strain ATCC BAA-871 / DC3000): ppnP, Pyrimidine/purine nucleoside phosphorylase (Q884R6; by sequence model)
- Psychrobacter arcticus (strain DSM 17307 / VKM B-2377 / 273-4): ppnP2, Pyrimidine/purine nucleoside phosphorylase 2 (Q4FTI5; by sequence model); ppnP1, Pyrimidine/purine nucleoside phosphorylase 1 (Q4FVM5; by sequence model)
- Psychrobacter cryohalolentis (strain ATCC BAA-1226 / DSM 17306 / VKM B-2378 / K5): ppnP2, Pyrimidine/purine nucleoside phosphorylase 2 (Q1QCI5; by sequence model); ppnP1, Pyrimidine/purine nucleoside phosphorylase 1 (Q1QEQ5; by sequence model)
- Psychromonas ingrahamii (strain DSM 17664 / CCUG 51855 / 37): ppnP, Pyrimidine/purine nucleoside phosphorylase (A1SZG8; by sequence model)
- Ralstonia nicotianae (strain ATCC BAA-1114 / GMI1000) (Ralstonia solanacearum): ppnP, Pyrimidine/purine nucleoside phosphorylase (Q8XWC2; by sequence model)
- Ralstonia pickettii (strain 12J): ppnP, Pyrimidine/purine nucleoside phosphorylase (B2UBA2; by sequence model)
- Rattus norvegicus (Rat): Pnp, Purine nucleoside phosphorylase (P85973; by similarity)
- Rhodopirellula baltica (strain DSM 10527 / NCIMB 13988 / SH1): ppnP, Pyrimidine/purine nucleoside phosphorylase (Q7USA1; by sequence model)
- Saccharophagus degradans (strain 2-40 / ATCC 43961 / DSM 17024): ppnP, Pyrimidine/purine nucleoside phosphorylase (Q21KC3; by sequence model)
- Salmonella agona (strain SL483): ppnP, Pyrimidine/purine nucleoside phosphorylase (B5EWS3; by sequence model)
- Salmonella arizonae (strain ATCC BAA-731 / CDC346-86 / RSK2980): ppnP, Pyrimidine/purine nucleoside phosphorylase (A9MMR9; by sequence model)
- Salmonella choleraesuis (strain SC-B67): ppnP, Pyrimidine/purine nucleoside phosphorylase (Q57SH3; by sequence model)
- Salmonella dublin (strain CT_02021853): ppnP, Pyrimidine/purine nucleoside phosphorylase (B5FKP6; by sequence model)
- Salmonella enteritidis PT4 (strain P125109): ppnP, Pyrimidine/purine nucleoside phosphorylase (B5QTE0; by sequence model)
- Salmonella gallinarum (strain 287/91 / NCTC 13346): ppnP, Pyrimidine/purine nucleoside phosphorylase (B5R5Y2; by sequence model)
- Salmonella heidelberg (strain SL476): ppnP, Pyrimidine/purine nucleoside phosphorylase (B4T8N0; by sequence model)
- Salmonella newport (strain SL254): ppnP, Pyrimidine/purine nucleoside phosphorylase (B4SW31; by sequence model)
- Salmonella paratyphi A (strain AKU_12601): ppnP, Pyrimidine/purine nucleoside phosphorylase (B5BDE2; by sequence model)
- Salmonella paratyphi A (strain ATCC 9150 / SARB42): ppnP, Pyrimidine/purine nucleoside phosphorylase (Q5PFU0; by sequence model)
- Salmonella paratyphi B (strain ATCC BAA-1250 / SPB7): ppnP, Pyrimidine/purine nucleoside phosphorylase (A9MX47; by sequence model)
- Salmonella paratyphi C (strain RKS4594): ppnP, Pyrimidine/purine nucleoside phosphorylase (C0Q7R4; by sequence model)
- Salmonella schwarzengrund (strain CVM19633): ppnP, Pyrimidine/purine nucleoside phosphorylase (B4TZG4; by sequence model)
- Salmonella typhi: ppnP, Pyrimidine/purine nucleoside phosphorylase (Q8Z8Y9; by sequence model)
- Serratia proteamaculans (strain 568): ppnP, Pyrimidine/purine nucleoside phosphorylase (A8GAJ0; by sequence model)
- Shewanella amazonensis (strain ATCC BAA-1098 / SB2B): ppnP, Pyrimidine/purine nucleoside phosphorylase (A1SB70; by sequence model)
- Shewanella baltica (strain OS155 / ATCC BAA-1091): ppnP, Pyrimidine/purine nucleoside phosphorylase (A3CZ93; by sequence model)
- Shewanella baltica (strain OS185): ppnP, Pyrimidine/purine nucleoside phosphorylase (A6WHZ7; by sequence model)
- Shewanella baltica (strain OS195): ppnP, Pyrimidine/purine nucleoside phosphorylase (A9KX59; by sequence model)
- Shewanella baltica (strain OS223): ppnP, Pyrimidine/purine nucleoside phosphorylase (B8E465; by sequence model)
- Shewanella denitrificans (strain OS217 / ATCC BAA-1090 / DSM 15013): ppnP, Pyrimidine/purine nucleoside phosphorylase (Q12P69; by sequence model)
- Shewanella frigidimarina (strain NCIMB 400): ppnP, Pyrimidine/purine nucleoside phosphorylase (Q088X9; by sequence model)
- Shewanella halifaxensis (strain HAW-EB4): ppnP, Pyrimidine/purine nucleoside phosphorylase (B0TV29; by sequence model)
- Shewanella oneidensis (strain ATCC 700550 / JCM 31522 / CIP 106686 / LMG 19005 / NCIMB 14063 / MR-1): ppnP, Pyrimidine/purine nucleoside phosphorylase (Q8E927; by sequence model)
- Shewanella pealeana (strain ATCC 700345 / ANG-SQ1): ppnP, Pyrimidine/purine nucleoside phosphorylase (A8H8U2; by sequence model)
- Shewanella putrefaciens (strain CN-32 / ATCC BAA-453): ppnP, Pyrimidine/purine nucleoside phosphorylase (A4Y2C8; by sequence model)
- Shewanella sp. (strain ANA-3): ppnP, Pyrimidine/purine nucleoside phosphorylase (A0KRT7; by sequence model)
- Shewanella sp. (strain MR-4): ppnP, Pyrimidine/purine nucleoside phosphorylase (Q0HNM4; by sequence model)
- Shewanella sp. (strain MR-7): ppnP, Pyrimidine/purine nucleoside phosphorylase (Q0HQ66; by sequence model)
- Shewanella sp. (strain W3-18-1): ppnP, Pyrimidine/purine nucleoside phosphorylase (A1REI6; by sequence model)
- Shigella boydii serotype 18 (strain CDC 3083-94 / BS512): ppnP, Pyrimidine/purine nucleoside phosphorylase (B2U3Z3; by sequence model)
- Shigella boydii serotype 4 (strain Sb227): ppnP, Pyrimidine/purine nucleoside phosphorylase (Q325K7; by sequence model)
- Shigella dysenteriae serotype 1 (strain Sd197): ppnP, Pyrimidine/purine nucleoside phosphorylase (Q32JE0; by sequence model)
- Shigella flexneri: ppnP, Pyrimidine/purine nucleoside phosphorylase (P0C040; by sequence model)
- Shigella flexneri serotype 5b (strain 8401): ppnP, Pyrimidine/purine nucleoside phosphorylase (Q0T7J7; by sequence model)
- Shigella sonnei (strain Ss046): ppnP, Pyrimidine/purine nucleoside phosphorylase (Q3Z519; by sequence model)
- Sorangium cellulosum (strain So ce56) (Polyangium cellulosum (strain So ce56)): ppnP, Pyrimidine/purine nucleoside phosphorylase (A9FFI1; by sequence model)
- Sulfurimonas denitrificans (strain ATCC 33889 / DSM 1251) (Thiomicrospira denitrificans (strain ATCC 33889 / DSM 1251)): ppnP, Pyrimidine/purine nucleoside phosphorylase (Q30NQ5; by sequence model)
- Sulfurovum sp. (strain NBC37-1): ppnP, Pyrimidine/purine nucleoside phosphorylase (A6QCX3; by sequence model)
- Syntrophotalea carbinolica (strain DSM 2380 / NBRC 103641 / GraBd1) (Pelobacter carbinolicus): ppnP, Pyrimidine/purine nucleoside phosphorylase (Q3A4X0; by sequence model)
- Teredinibacter turnerae (strain ATCC 39867 / T7901): ppnP, Pyrimidine/purine nucleoside phosphorylase (C5BHX0; by sequence model)
- Thermococcus kodakarensis (strain ATCC BAA-918 / JCM 12380 / KOD1) (Pyrococcus kodakaraensis (strain KOD1)): TK1482, Probable 6-oxopurine nucleoside phosphorylase (Q5JJB8; by similarity)
- Thiobacillus denitrificans (strain ATCC 25259 / T1): ppnP, Pyrimidine/purine nucleoside phosphorylase (Q3SHT2; by sequence model)
- Tolumonas auensis (strain DSM 9187 / NBRC 110442 / TA 4): ppnP, Pyrimidine/purine nucleoside phosphorylase (C4L823; by sequence model)
- Trichlorobacter lovleyi (strain ATCC BAA-1151 / DSM 17278 / SZ) (Geobacter lovleyi): ppnP, Pyrimidine/purine nucleoside phosphorylase (B3E2L0; by sequence model)
- Vibrio atlanticus (strain LGP32) (Vibrio splendidus (strain Mel32)): ppnP, Pyrimidine/purine nucleoside phosphorylase (B7VTF8; by sequence model)
- Vibrio campbellii (strain ATCC BAA-1116): ppnP, Pyrimidine/purine nucleoside phosphorylase (A7N609; by sequence model)
- Vibrio cholerae serotype O1 (strain ATCC 39315 / El Tor Inaba N16961): ppnP, Pyrimidine/purine nucleoside phosphorylase (Q9KKY0; by sequence model)
- Vibrio parahaemolyticus serotype O3:K6 (strain RIMD 2210633): ppnP, Pyrimidine/purine nucleoside phosphorylase (Q87K41; by sequence model)
- Vibrio vulnificus (strain CMCP6): ppnP, Pyrimidine/purine nucleoside phosphorylase (Q8D4S0; by sequence model)
- Vibrio vulnificus (strain YJ016): ppnP, Pyrimidine/purine nucleoside phosphorylase (Q7MGC2; by sequence model)
- Wolinella succinogenes (strain ATCC 29543 / DSM 1740 / CCUG 13145 / JCM 31913 / LMG 7466 / NCTC 11488 / FDC 602W) (Vibrio succinogenes): ppnP, Pyrimidine/purine nucleoside phosphorylase (Q7MSS9; by sequence model)
- Yersinia enterocolitica serotype O:8 / biotype 1B (strain NCTC 13174 / 8081): ppnP, Pyrimidine/purine nucleoside phosphorylase (A1JNV1; by sequence model)
- Yersinia pestis: ppnP, Pyrimidine/purine nucleoside phosphorylase (Q8ZC17; by sequence model)
- Yersinia pestis (strain Pestoides F): ppnP, Pyrimidine/purine nucleoside phosphorylase (A4TPJ3; by sequence model)
- Yersinia pestis bv. Antiqua (strain Angola): ppnP, Pyrimidine/purine nucleoside phosphorylase (A9R2W2; by sequence model)
- Yersinia pestis bv. Antiqua (strain Antiqua): ppnP, Pyrimidine/purine nucleoside phosphorylase (Q1C4F4; by sequence model)
- Yersinia pestis bv. Antiqua (strain Nepal516): ppnP, Pyrimidine/purine nucleoside phosphorylase (Q1CLB9; by sequence model)
- Yersinia pseudotuberculosis serotype I (strain IP32953): ppnP, Pyrimidine/purine nucleoside phosphorylase (Q66DY1; by sequence model)
- Yersinia pseudotuberculosis serotype IB (strain PB1/+): ppnP, Pyrimidine/purine nucleoside phosphorylase (B2K6R0; by sequence model)
- Yersinia pseudotuberculosis serotype O:1b (strain IP 31758): ppnP, Pyrimidine/purine nucleoside phosphorylase (A7FLH4; by sequence model)
- Yersinia pseudotuberculosis serotype O:3 (strain YPIII): ppnP, Pyrimidine/purine nucleoside phosphorylase (B1JIG6; by sequence model)

Literature: PMID:19575810, PMID:27941785, PMID:17918964, PMID:11707439
